Reaction: S-adenosyl-L-methionine:demethylspheroidene O-methyltransferase
KEGG reaction R07524

[Equation]
Hydroxyspirilloxanthin + S-Adenosyl-L-methionine <=> Spirilloxanthin + S-Adenosyl-L-homocysteine

[Compounds]
  S-Adenosyl-L-methionine (C00019, C15H22N6O5S)
  S-Adenosyl-L-homocysteine (C00021, C14H20N6O5S)
  Hydroxyspirilloxanthin (C15879, C41H58O2)
  Spirilloxanthin (C15881, C42H60O2)

[Substrate-product pairs]
  S-Adenosyl-L-methionine / S-Adenosyl-L-homocysteine (RC00003)
  Hydroxyspirilloxanthin / Spirilloxanthin (RC02082)

[Pathways]
  Carotenoid biosynthesis (map00906)
  Metabolic pathways (map01100)
  Biosynthesis of secondary metabolites (map01110)

[Modules]
  Spirilloxanthin biosynthesis, bacteria, lycopene => spirilloxanthin (M01039)

[Enzymes]
  demethylspheroidene O-methyltransferase (EC 2.1.1.210)

[Orthologs]
  demethylspheroidene O-methyltransferase (crtF, K09846)

[Comment]
  hydroxyneurosporene methyltransferase(crtF)
